Methionine (part 2 of 2)
Rattus norvegicus, Comparative Toxicogenomics Database, MeSH D008715

- [Choline deficiency co-treated with Methionine deficiency] results in decreased expression of SLCO2B1 mRNA (PMID 38663832)
- geraniol promotes the reaction [[Methionine deficiency co-treated with Choline deficiency] results in decreased expression of SREBF1 mRNA] (PMID 26695085)
- [Methionine deficiency co-treated with Choline deficiency] results in decreased expression of SREBF1 mRNA (PMID 26695085)
- [Methionine deficiency co-treated with Choline deficiency] inhibits the reaction [Folic Acid deficiency results in increased expression of ST13 protein] (PMID 19566968)
- [Methionine co-treated with Betaine co-treated with Choline co-treated with Folic Acid] inhibits the reaction [Carbon Tetrachloride results in increased expression of TAB1 mRNA] (PMID 39736447)
- Methionine inhibits the reaction [Thioacetamide results in increased expression of TGFB1 mRNA] (PMID 15158331)
- Methionine inhibits the reaction [Thioacetamide results in increased expression of TGFB2 mRNA] (PMID 15158331)
- [Methionine co-treated with Betaine co-treated with Choline co-treated with Folic Acid] inhibits the reaction [Carbon Tetrachloride results in increased expression of TIMP1 mRNA] (PMID 39736447)
- Methionine inhibits the reaction [Thioacetamide results in increased expression of TIMP1 mRNA] (PMID 15158331)
- Methionine inhibits the reaction [Thioacetamide results in increased expression of TIMP2 mRNA] (PMID 15158331)
- [Methionine co-treated with Betaine co-treated with Choline co-treated with Folic Acid] inhibits the reaction [Carbon Tetrachloride results in increased expression of TLR4 mRNA] (PMID 39736447)
- Ezetimibe inhibits the reaction [[Methionine deficiency co-treated with Choline deficiency] results in increased expression of TNF protein] (PMID 16865780)
- geraniol inhibits the reaction [[Methionine deficiency co-treated with Choline deficiency] results in increased expression of TNF protein] (PMID 26695085)
- [Metformin co-treated with Rosiglitazone co-treated with Valsartan co-treated with Ezetimibe] inhibits the reaction [[Methionine deficiency co-treated with Choline deficiency] results in increased expression of TNF protein] (PMID 16865780)
- [Metformin co-treated with Rosiglitazone co-treated with Valsartan] inhibits the reaction [[Methionine deficiency co-treated with Choline deficiency] results in increased expression of TNF protein] (PMID 16865780)
- [Metformin co-treated with Rosiglitazone] promotes the reaction [[Methionine deficiency co-treated with Choline deficiency] results in increased expression of TNF protein] (PMID 16865780)
- Metformin inhibits the reaction [[Methionine deficiency co-treated with Choline deficiency] results in increased expression of TNF protein] (PMID 16865780)
- [Methionine co-treated with Betaine co-treated with Choline co-treated with Folic Acid] inhibits the reaction [Carbon Tetrachloride results in increased expression of TNF mRNA] (PMID 39736447)
- [Methionine deficiency co-treated with Choline deficiency] results in increased expression of TNF protein (PMID 16865780, 26695085)
- Valsartan inhibits the reaction [[Methionine deficiency co-treated with Choline deficiency] results in increased expression of TNF protein] (PMID 16865780)
- [Methionine deficiency co-treated with Choline deficiency] inhibits the reaction [Folic Acid deficiency results in increased expression of TUBB5 protein] (PMID 19566968)
- [Folic Acid deficiency co-treated with Methionine deficiency co-treated with Choline deficiency] results in increased expression of UBE2N protein (PMID 19566968)
- [Folic Acid deficiency co-treated with Methionine deficiency co-treated with Choline deficiency] results in increased expression of UBXN1 protein (PMID 19566968)
- geraniol inhibits the reaction [[Methionine deficiency co-treated with Choline deficiency] results in increased expression of UCP2 protein] (PMID 26695085)
- [Methionine deficiency co-treated with Choline deficiency] results in increased expression of UCP2 protein (PMID 26695085)
- [Choline deficiency co-treated with Methionine deficiency] results in decreased activity of UGT1A1 protein (PMID 38663832)
- [Choline deficiency co-treated with Methionine deficiency] results in decreased activity of UGT1A3 protein (PMID 38663832)
- [Choline deficiency co-treated with Methionine deficiency] results in decreased activity of UGT1A6 protein (PMID 38663832)
- [Choline deficiency co-treated with Methionine deficiency] results in decreased activity of UGT1A9 protein (PMID 38663832)
- [Folic Acid deficiency co-treated with Methionine deficiency co-treated with Choline deficiency] results in increased expression of UROC1 protein (PMID 19566968)
- Methionine inhibits the reaction [chloramine affects the activity of XDH protein] (PMID 19527742)

Effects on cell and tissue processes:
- [Methionine co-treated with Sorafenib] inhibits the reaction [Diethylnitrosamine results in increased alkaline phosphatase activity], in Serum (PMID 38367245)
- [Benzo(a)pyrene affects amino acid metabolic process] which results in increased abundance of Methionine, in Lung (PMID 36736873)
- [Carticaine affects amino acid metabolic process] which results in increased abundance of Methionine, in Schwann Cells, Cell Line, Transformed (PMID 39580065)
- [Clay affects amino acid metabolic process] which results in increased abundance of Methionine, in Liver (PMID 34517062)
- [daidzein affects amino acid metabolic process] which results in decreased abundance of Methionine, in Plasma (PMID 39954026)
- [Ethanol affects amino acid metabolic process] which results in increased abundance of Methionine, in Serum (PMID 38341112)
- [Genistein affects amino acid metabolic process] which results in decreased abundance of Methionine, in Plasma (PMID 39954026)
- [Indomethacin affects amino acid metabolic process] which results in decreased abundance of Methionine, in Liver (PMID 36868495)
- [Indomethacin affects amino acid metabolic process] which results in decreased abundance of Methionine, in Serum (PMID 36868495)
- [Lidocaine affects amino acid metabolic process] which results in decreased abundance of Methionine, in Schwann Cells, Cell Line, Transformed (PMID 39580065)
- [Saccharin affects amino acid metabolic process] which affects the abundance of Methionine, in Plasma (PMID 35588986)
- wuji wan formula inhibits the reaction [[Ethanol affects amino acid metabolic process] which results in increased abundance of Methionine], in Serum (PMID 38341112)
- [Carticaine affects amino acid transport] which results in decreased secretion of Methionine, in Schwann Cells, Cell Line, Transformed (PMID 39580065)
- [Lidocaine affects amino acid transport] which results in decreased secretion of Methionine, in Schwann Cells, Cell Line, Transformed (PMID 39580065)
- Melatonin inhibits the reaction [Methionine results in increased apoptotic DNA fragmentation], in Hippocampus (PMID 16213988)
- Methionine results in increased apoptotic DNA fragmentation, in Hippocampus (PMID 16213988)
- Melatonin inhibits the reaction [Methionine results in increased apoptotic process], in Hippocampus (PMID 16213988)
- Methionine results in increased apoptotic process, in Hippocampus (PMID 16213988)
- Methionine results in increased apoptotic process, in Testis (PMID 27900820)
- geraniol inhibits the reaction [[Methionine deficiency co-treated with Choline deficiency] results in decreased carnitine metabolic process], in Mitochondria, Liver (PMID 26695085)
- [Methionine deficiency co-treated with Choline deficiency] results in decreased carnitine metabolic process, in Mitochondria, Liver (PMID 26695085)
- [Methionine co-treated with Betaine co-treated with Choline co-treated with Folic Acid] inhibits the reaction [[[Carbon Tetrachloride results in increased detection of oxidative stress] which results in decreased catalase activity] which results in decreased activity of CAT protein], in Liver (PMID 39736447)
- Methionine inhibits the reaction [Ethylmercury Compounds analog results in increased cell death], in Brain, Cell Line, Tumor (PMID 23727015)
- Methionine inhibits the reaction [Methylmercury Compounds analog results in increased cell death], in Brain, Cell Line, Tumor (PMID 23727015)
- [Methionine co-treated with Sorafenib] inhibits the reaction [Diethylnitrosamine results in increased cell growth], in Liver (PMID 38367245)
- Methionine affects the reaction [[Isoniazid co-treated with Rifampin co-treated with Ethambutol co-treated with Pyrazinamide] results in increased cellular response to DNA damage stimulus], in Testis, Cell Nucleus (PMID 27919644)
- [Methionine co-treated with Thiamine co-treated with Niacinamide co-treated with alpha-Tocopherol co-treated with Zinc] inhibits the reaction [[Isoniazid co-treated with Rifampin co-treated with Ethambutol co-treated with Pyrazinamide] results in increased cellular response to DNA damage stimulus], in Testis, Cell Nucleus (PMID 27919644)
- geraniol inhibits the reaction [[Methionine deficiency co-treated with Choline deficiency] results in decreased cholesterol homeostasis], in Liver (PMID 26695085)
- geraniol inhibits the reaction [[[Methionine deficiency co-treated with Choline deficiency] results in decreased cholesterol homeostasis] which results in increased abundance of Cholesterol], in Liver (PMID 26695085)
- [Methionine deficiency co-treated with Choline deficiency] results in decreased cholesterol homeostasis, in Liver (PMID 26695085)
- [Methionine deficiency co-treated with Choline deficiency] results in decreased cholesterol homeostasis, in Serum (PMID 26695085)
- [[Methionine deficiency co-treated with Choline deficiency] results in decreased cholesterol homeostasis] which results in decreased abundance of Cholesterol, in Serum (PMID 26695085)
- [[Methionine deficiency co-treated with Choline deficiency] results in decreased cholesterol homeostasis] which results in increased abundance of Cholesterol, in Liver (PMID 26695085)
- [Methionine co-treated with Betaine co-treated with Choline co-treated with Folic Acid] inhibits the reaction [Carbon Tetrachloride results in increased collagen fibril organization], in Liver (PMID 39736447)
- [Methionine co-treated with Betaine co-treated with Choline co-treated with Folic Acid] inhibits the reaction [[Carbon Tetrachloride results in increased detection of oxidative stress] which results in decreased abundance of Glutathione], in Liver (PMID 39736447)
- [Methionine co-treated with Betaine co-treated with Choline co-treated with Folic Acid] inhibits the reaction [[Carbon Tetrachloride results in increased detection of oxidative stress] which results in decreased superoxide dismutase activity], in Liver (PMID 39736447)
- [Methionine co-treated with Betaine co-treated with Choline co-treated with Folic Acid] inhibits the reaction [[Carbon Tetrachloride results in increased detection of oxidative stress] which results in increased abundance of Malondialdehyde], in Liver (PMID 39736447)
- [Methionine co-treated with Betaine co-treated with Choline co-treated with Folic Acid] inhibits the reaction [[Carbon Tetrachloride results in increased detection of oxidative stress] which results in increased abundance of Nitrites], in Liver (PMID 39736447)
- Methionine promotes the reaction [[Diethylnitrosamine results in increased detection of oxidative stress] which results in increased abundance of Malondialdehyde], in Liver (PMID 38367245)
- [Sorafenib co-treated with Methionine] promotes the reaction [[Diethylnitrosamine results in increased detection of oxidative stress] which results in increased abundance of Malondialdehyde], in Liver (PMID 38367245)
- [Methionine deficiency co-treated with Choline deficiency] results in decreased eating behavior (PMID 26695085)
- [Methionine deficiency co-treated with Choline deficiency] results in decreased glucose homeostasis, in Serum (PMID 26695085)
- [[Methionine deficiency co-treated with Choline deficiency] results in decreased glucose homeostasis] which results in decreased abundance of Blood Glucose, in Serum (PMID 26695085)
- [Methionine co-treated with Thiamine co-treated with Niacinamide co-treated with alpha-Tocopherol co-treated with Zinc] inhibits the reaction [[Isoniazid co-treated with Rifampin co-treated with Ethambutol co-treated with Pyrazinamide] results in decreased glutathione biosynthetic process], in Testis (PMID 27919644)
- Methionine inhibits the reaction [[Isoniazid co-treated with Rifampin co-treated with Ethambutol co-treated with Pyrazinamide] results in decreased glutathione biosynthetic process], in Testis (PMID 27919644)
- geraniol inhibits the reaction [[Methionine deficiency co-treated with Choline deficiency] results in decreased glutathione derivative biosynthetic process], in Liver (PMID 26695085)
- [Methionine deficiency co-treated with Choline deficiency] results in decreased glutathione derivative biosynthetic process, in Liver (PMID 26695085)
- geraniol inhibits the reaction [[Methionine deficiency co-treated with Choline deficiency] results in increased glutathione metabolic process], in Liver (PMID 26695085)
- geraniol inhibits the reaction [[[Methionine deficiency co-treated with Choline deficiency] results in increased glutathione metabolic process] which results in decreased abundance of Glutathione], in Liver (PMID 26695085)
- [Methionine deficiency co-treated with Choline deficiency] results in increased glutathione metabolic process, in Liver (PMID 26695085)
- [[Methionine deficiency co-treated with Choline deficiency] results in increased glutathione metabolic process] which results in decreased abundance of Glutathione, in Liver (PMID 26695085)
- Methionine results in decreased glycolytic process, in Kidney, Cell Line (PMID 2995983)
- [Sorafenib co-treated with Methionine] inhibits the reaction [Diethylnitrosamine results in increased histone H3-K27 trimethylation], in Liver (PMID 38367245)
- Methionine inhibits the reaction [Sorafenib promotes the reaction [Diethylnitrosamine results in decreased histone H3-K36 dimethylation]], in Liver (PMID 38367245)
- Methionine promotes the reaction [Diethylnitrosamine results in decreased histone H3-K36 dimethylation], in Liver (PMID 38367245)
- Sorafenib inhibits the reaction [Methionine promotes the reaction [Diethylnitrosamine results in decreased histone H3-K36 dimethylation]], in Liver (PMID 38367245)
- [Methionine co-treated with Sorafenib] inhibits the reaction [Diethylnitrosamine results in decreased histone H3-K36 trimethylation], in Liver (PMID 38367245)
- Folic Acid inhibits the reaction [[Methionine affects homocysteine metabolic process] which results in increased abundance of Homocysteine], in Blood (PMID 17868882)
- Methionine affects homocysteine metabolic process, in Blood (PMID 17868882)
- [Methionine affects homocysteine metabolic process] which results in increased abundance of Homocysteine, in Blood (PMID 17868882)
- [Methionine deficiency co-treated with Choline deficiency] affects inflammatory response, in Liver (PMID 22363424)
- Methionine results in increased lactate dehydrogenase activity, in Liver, Mitochondria (PMID 27228698)
- [Methionine co-treated with Sorafenib] inhibits the reaction [Diethylnitrosamine results in increased L-aspartate:2-oxoglutarate aminotransferase activity], in Serum (PMID 38367245)
- [Methionine co-treated with Betaine co-treated with Choline co-treated with Folic Acid] inhibits the reaction [Carbon Tetrachloride results in increased leukocyte migration involved in inflammatory response], in Liver (PMID 39736447)
- [Methionine co-treated with Thiamine co-treated with Niacinamide co-treated with alpha-Tocopherol co-treated with Zinc] inhibits the reaction [[Isoniazid co-treated with Rifampin co-treated with Ethambutol co-treated with Pyrazinamide] results in increased lipid catabolic process], in Testis (PMID 27919644)
- Methionine inhibits the reaction [[Isoniazid co-treated with Rifampin co-treated with Ethambutol co-treated with Pyrazinamide] results in increased lipid catabolic process], in Testis (PMID 27919644)
- [Methionine co-treated with Betaine co-treated with Choline co-treated with Folic Acid] inhibits the reaction [Carbon Tetrachloride results in increased lipid droplet formation], in Liver (PMID 39736447)
- geraniol inhibits the reaction [[Methionine deficiency co-treated with Choline deficiency] results in increased lipid oxidation], in Liver (PMID 26695085)
- geraniol inhibits the reaction [[[Methionine deficiency co-treated with Choline deficiency] results in increased lipid oxidation] which results in increased abundance of Malondialdehyde], in Liver (PMID 26695085)
- [Methionine deficiency co-treated with Choline deficiency] results in increased lipid oxidation, in Liver (PMID 26695085)
- [[Methionine deficiency co-treated with Choline deficiency] results in increased lipid oxidation] which results in increased abundance of Malondialdehyde, in Liver (PMID 26695085)
- [Cholesterol co-treated with Cholic Acid co-treated with Methionine] results in increased membrane lipid catabolic process, in Liver (PMID 11944195)
- Melatonin inhibits the reaction [Methionine results in increased membrane lipid catabolic process], in Plasma (PMID 16213988)
- Melatonin inhibits the reaction [Methionine results in increased membrane lipid catabolic process], in Brain (PMID 16181111, 16213988)
- Melatonin inhibits the reaction [Methionine results in increased membrane lipid catabolic process], in Hippocampus (PMID 15882843)
- Methionine results in increased membrane lipid catabolic process, in Liver (PMID 2707623)
- Methionine results in increased membrane lipid catabolic process, in Plasma (PMID 16213988)
- Methionine results in increased membrane lipid catabolic process, in Brain (PMID 16181111, 16213988)
- Methionine results in increased membrane lipid catabolic process, in Hippocampus (PMID 15882843)
- Methionine affects mitochondrial calcium ion homeostasis, in Liver (PMID 27228698)
- geraniol inhibits the reaction [[Methionine deficiency co-treated with Choline deficiency] results in decreased mitochondrial electron transport, cytochrome c to oxygen], in Mitochondria, Liver (PMID 26695085)
- [Methionine deficiency co-treated with Choline deficiency] results in decreased mitochondrial electron transport, cytochrome c to oxygen, in Mitochondria, Liver (PMID 26695085)
- geraniol inhibits the reaction [[Methionine deficiency co-treated with Choline deficiency] results in decreased mitochondrial genome maintenance], in Liver (PMID 26695085)
- [Methionine deficiency co-treated with Choline deficiency] results in decreased mitochondrial genome maintenance, in Mitochondria, Liver (PMID 26695085)
- Methionine deficiency results in decreased NADH dehydrogenase (ubiquinone) activity, in Brain (PMID 17716000)
- [Methionine co-treated with Betaine co-treated with Choline co-treated with Folic Acid] inhibits the reaction [Carbon Tetrachloride results in increased necrotic cell death], in Liver (PMID 39736447)
- [Methionine co-treated with Sorafenib] inhibits the reaction [Diethylnitrosamine results in increased necrotic cell death], in Liver (PMID 38367245)
- geraniol inhibits the reaction [[Methionine deficiency co-treated with Choline deficiency] results in increased negative regulation of ATP biosynthetic process], in Mitochondria, Liver (PMID 26695085)
- [Methionine deficiency co-treated with Choline deficiency] results in increased negative regulation of ATP biosynthetic process, in Mitochondria, Liver (PMID 26695085)
- [Choline deficiency co-treated with Methionine deficiency] results in increased negative regulation of cholesterol biosynthetic process, in Blood, Serum (PMID 38663832)
- [Methionine co-treated with Nitrous Oxide] results in increased negative regulation of heart contraction, in Heart (PMID 8642465)
- geraniol inhibits the reaction [[Methionine deficiency co-treated with Choline deficiency] results in increased negative regulation of mitochondrial electron transport, NADH to ubiquinone], in Mitochondria, Liver (PMID 26695085)
- [Methionine deficiency co-treated with Choline deficiency] results in increased negative regulation of mitochondrial electron transport, NADH to ubiquinone, in Mitochondria, Liver (PMID 26695085)
- [Methionine co-treated with Thiamine co-treated with Niacinamide co-treated with alpha-Tocopherol co-treated with Zinc] inhibits the reaction [[Isoniazid co-treated with Rifampin co-treated with Ethambutol co-treated with Pyrazinamide] results in decreased negative regulation of mitotic cell cycle], in Testis, Spermatogonia (PMID 27919644)
- [Methionine deficiency co-treated with Choline deficiency] results in increased negative regulation of multicellular organism growth, in Body Regions (PMID 26695085)
- [Choline deficiency co-treated with Methionine deficiency] results in increased negative regulation of triglyceride biosynthetic process, in Blood, Serum (PMID 38663832)
- Methionine results in decreased nitric oxide biosynthetic process, in Liver (PMID 27228698)
- geraniol inhibits the reaction [[[Methionine deficiency co-treated with Choline deficiency] results in increased protein oxidation] which results in increased peptidyl-tyrosine modification], in Liver (PMID 26695085)
- [[Methionine deficiency co-treated with Choline deficiency] results in increased protein oxidation] which results in increased peptidyl-tyrosine modification, in Liver (PMID 26695085)
- geraniol inhibits the reaction [[Methionine deficiency co-treated with Choline deficiency] results in increased positive regulation of apoptotic DNA fragmentation], in Liver (PMID 26695085)
- [Methionine deficiency co-treated with Choline deficiency] results in increased positive regulation of apoptotic DNA fragmentation, in Liver (PMID 26695085)
- [Choline deficiency co-treated with Methionine deficiency] results in increased positive regulation of low-density lipoprotein particle clearance, in Blood, Serum (PMID 38663832)
- [Methionine deficiency co-treated with Choline deficiency] affects positive regulation of necrotic cell death, in Liver (PMID 22363424)
- geraniol inhibits the reaction [[Methionine deficiency co-treated with Choline deficiency] results in increased positive regulation of neutrophil chemotaxis], in Liver (PMID 26695085)
- geraniol inhibits the reaction [[[Methionine deficiency co-treated with Choline deficiency] results in increased positive regulation of neutrophil chemotaxis] which results in increased activity of MPO protein], in Liver (PMID 26695085)
- [Methionine deficiency co-treated with Choline deficiency] results in increased positive regulation of neutrophil chemotaxis, in Liver (PMID 26695085)
- [[Methionine deficiency co-treated with Choline deficiency] results in increased positive regulation of neutrophil chemotaxis] which results in increased activity of MPO protein, in Liver (PMID 26695085)
- geraniol inhibits the reaction [[Methionine deficiency co-treated with Choline deficiency] results in increased positive regulation of reactive oxygen species biosynthetic process], in Mitochondria, Liver (PMID 26695085)
- [Methionine deficiency co-treated with Choline deficiency] results in increased positive regulation of reactive oxygen species biosynthetic process, in Mitochondria, Liver (PMID 26695085)
- geraniol inhibits the reaction [[Methionine deficiency co-treated with Choline deficiency] results in increased positive regulation of release of cytochrome c from mitochondria], in Mitochondria, Liver (PMID 26695085)
- [Methionine deficiency co-treated with Choline deficiency] results in increased positive regulation of release of cytochrome c from mitochondria, in Mitochondria, Liver (PMID 26695085)
- [Choline deficiency co-treated with Methionine deficiency] results in increased positive regulation of triglyceride biosynthetic process, in Liver (PMID 38663832)
- geraniol inhibits the reaction [[Methionine deficiency co-treated with Choline deficiency] results in increased protein oxidation], in Liver (PMID 26695085)
- [Methionine deficiency co-treated with Choline deficiency] results in increased protein oxidation, in Liver (PMID 26695085)
- Methionine deficiency results in decreased protein oxidation, in Brain (PMID 17716000)
- Methionine results in increased protein oxidation, in Liver, Mitochondria (PMID 27228698)
- Methionine results in increased regulation of blood pressure, in Cardiovascular System (PMID 18520950)
- Methionine results in increased regulation of cell size, in Heart, Myocytes, Cardiac (PMID 18520950)
- [Cisplatin affects regulation of metabolic process] which results in decreased abundance of Methionine, in Kidney (PMID 31926187)
- [Cisplatin affects regulation of metabolic process] which results in increased abundance of Methionine, in Urine (PMID 31926187)
- [Vitamin E affects regulation of metabolic process] which results in decreased abundance of Methionine, in Serum (PMID 28923436)
- Methionine results in increased regulation of organ growth, in Liver (PMID 2707623)
- Atorvastatin inhibits the reaction [Methionine results in increased response to oxidative stress], in Endothelium, Vascular (PMID 16841179)
- Cromolyn Sodium inhibits the reaction [Methionine results in increased response to oxidative stress], in Heart (PMID 18520950)
- Ketotifen inhibits the reaction [Methionine results in increased response to oxidative stress], in Heart (PMID 18520950)
- L 783281 inhibits the reaction [Methionine results in increased response to oxidative stress], in Endothelium, Vascular (PMID 16841179)
- Methionine results in increased response to oxidative stress, in Endothelium, Vascular (PMID 16841179)
- Methionine results in increased response to oxidative stress, in Heart (PMID 18520950)
- Methionine results in increased response to oxidative stress, in Liver (PMID 2707623)
- [Methionine co-treated with Thiamine co-treated with Niacinamide co-treated with alpha-Tocopherol co-treated with Zinc] inhibits the reaction [[Isoniazid co-treated with Rifampin co-treated with Ethambutol co-treated with Pyrazinamide] results in decreased spermatogenesis], in Testis, Spermatocytes (PMID 27919644)
- Methionine inhibits the reaction [[Isoniazid co-treated with Rifampin co-treated with Ethambutol co-treated with Pyrazinamide] results in decreased spermatogenesis], in Testis, Spermatocytes (PMID 27919644)
- Methionine results in increased succinate dehydrogenase activity, in Liver, Mitochondria (PMID 27228698)
- [Methionine co-treated with Betaine co-treated with Choline co-treated with Folic Acid] inhibits the reaction [Carbon Tetrachloride results in decreased superoxide dismutase activity], in Liver (PMID 39736447)
- [Methionine co-treated with Thiamine co-treated with Niacinamide co-treated with alpha-Tocopherol co-treated with Zinc] inhibits the reaction [[Isoniazid co-treated with Rifampin co-treated with Ethambutol co-treated with Pyrazinamide] results in decreased superoxide dismutase activity], in Testis (PMID 27919644)
- Methionine inhibits the reaction [[Isoniazid co-treated with Rifampin co-treated with Ethambutol co-treated with Pyrazinamide] results in decreased superoxide dismutase activity], in Testis (PMID 27919644)
- geraniol inhibits the reaction [[Methionine deficiency co-treated with Choline deficiency] results in decreased triglyceride homeostasis], in Liver (PMID 26695085)
- geraniol inhibits the reaction [[[Methionine deficiency co-treated with Choline deficiency] results in decreased triglyceride homeostasis] which results in increased abundance of Triglycerides], in Liver (PMID 26695085)
- [Methionine deficiency co-treated with Choline deficiency] results in decreased triglyceride homeostasis, in Liver (PMID 26695085)
- [Methionine deficiency co-treated with Choline deficiency] results in decreased triglyceride homeostasis, in Serum (PMID 26695085)
- [[Methionine deficiency co-treated with Choline deficiency] results in decreased triglyceride homeostasis] which results in decreased abundance of Triglycerides, in Serum (PMID 26695085)
- [[Methionine deficiency co-treated with Choline deficiency] results in decreased triglyceride homeostasis] which results in increased abundance of Triglycerides, in Liver (PMID 26695085)
